Diversity and versatility of p38 kinase signalling in health and disease
Diversity and versatility of p38 kinase signalling in health and disease. Begoña Canovas, et al. Nat Rev Mol Cell Biol. 2021 Jan 27 :1-21. PMC7838852, F3

p38α directly phosphorylates more than 100 proteins and can indirectly modulate a wider network of targets, explaining the versatility of this pathway. The top bar shows the relative distribution of p38α substrates according to their biological function. The panels illustrate key substrates and targets in three main p38α-regulated processes. In the stress response, p38α has been connected to many protein phosphorylation changes, which probably reflects the suitability of this mechanism for cellular adaptation by facilitating a rapid control of processes such as cell cycle progression, DNA damage repair or mRNA processing. In the immune response, p38α controls the phosphorylation of kinases, transcription factors and regulators of mRNA stability, which collectively regulate the expression of cytokines and other factors involved in inflammatory processes. In addition, the p38α pathway controls the phosphorylation of RIPK1 and the IFNα/β receptor IFNAR1, which are important in the response to pathogens and inflammation, as well as GSK3, which upon p38α phosphorylation regulates lymphocyte fitness and the adaptive immune response. In cell differentiation, and in agreement with the irreversible character of this process, p38α phosphorylates many transcription factors and chromatin modulators that will directly or indirectly control the gene expression programmes driving cell differentiation in different tissues. Dashed arrows represent indirect regulation by p38α. MK2, mitogen-activated protein kinase (MAPK)-activated protein (MAPKAP) kinase 2; RB, retinoblastoma protein; STAT, signal transducer and activator of transcription.

Possible Homo sapiens genes, matched automatically to the figure's text: DROSHA, CDC25A, GADD45A, CDKN1A, CCND1, ULK1, LAMP2, RBM7, NELFE, RIPK1, IFNAR1, HNRNPA0, IFNG, IL1B, TNF, IGF1, RUNX1, SOX10, GFAP, PAX7, EZH2, ZC3H10, RUNX2, DLX5, UCP1, FGF21
